Candidate Homo sapiens genes, from OCR of the figure and alias matching: ACSL1, FAS, DBI

Caption: (B) Fatty Acid Elongation, Desaturation, and Export From Plastid.C16:0 fatty acids produced by the pathways shown in can enter three possible reactions. First, they can be elongated by an additional cycle of fatty acid synthesis. In these cases, KAS II is used during the conversion of 16:0 to 18:0. Alternatively, C16:0 can enter the prokaryotic glycerolipid pathway as shown in . Finally, 16:0-ACP can be hydrolyzed by FATB thioesterase to release free fatty acids that are exported from the plastid. Most 18:0-ACP produced by elongation is desaturated by the stearoyl-ACP desaturase.The resulting 18:1-ACP can either enter the prokaryotic glycerolipid pathway () or be hydrolyzed by FATA for export from the plastid.Abbreviations: ABCAT, ABC acyl transporter; ACBP, acyl-CoA binding protein; ACP, acyl carrier protein; FAS, fatty acid synthase; FATA (B), fatty acyl thioesterase A (B); KAS, ketoacyl-ACP synthase; LACS, long-chain acylCoA synthetase; SAD, stearoyl-ACP desaturase.For additional details on genes involved in these reactions, please see http://aralip.plantbiology.msu.edu/pathways/fatty_acid_elongation_desaturation_export_from_plastid.
Paper: Acyl-Lipid Metabolism. Yonghua Li-Beisson, et al. Arabidopsis Book. 2013;11:e0161. PMC3563272, F1b
Pathway figure: (B) Fatty Acid Elongation, Desaturation, and Export From Plastid.C16:0 fatty acids produced by the pathways shown in  can enter three possible reactions
